HNF1A (HNF1 homeobox A)
Homo sapiens, CollecTRI2

Regulator class: DNA-binding transcription factor
Content: signed links from curated resources and from text mining of abstracts (ExTRI2); counts in brackets are statements of an increase or a decrease

Activated targets (201):
- SPP1: ExTRI2, GEREDB, NTNU Curated; PMID 19901966, 11522780, 16297991
- FPR1: ExTRI2; PMID 11097831
- FGL1: ExTRI2, TFactS, DoRothEA_A (3 up, 0 down); PMID 19304666, 37509575
- MIR122: ExTRI2 (4 up, 0 down); PMID 32184642, 24531873, 19617899, 30155490
- GPX1: ExTRI2; PMID 35873023
- UGT2A3: ExTRI2; PMID 18523138
- B3GALT5: ExTRI2, GEREDB, NTNU Curated (6 up, 0 down); PMID 14534330, 12855703, 24128890
- LPA: ExTRI2, TFactS; PMID 8051057
- FOXM1: ExTRI2; PMID 11460882
- IGF1: ExTRI2, TFactS, SIGNOR, NTNU Curated, DoRothEA_A (12 up, 0 down); PMID 10050749, 8584026, 12031966, 7836361, 17210751, 15933209, 11544200, 30290432 and 3 more
- DDC: ExTRI2, TFactS (2 up, 0 down); PMID 8626808
- ANPEP: ExTRI2, NTNU Curated (5 up, 0 down); PMID 7908650, 1680856, 7492330
- OAT: ExTRI2, NTNU Curated; PMID 20829431, 16806085
- SLC22A1: ExTRI2, NTNU Curated (2 up, 0 down); PMID 23922447
- FECH: ExTRI2, TFactS (3 up, 0 down); PMID 10617683
- UGT1A9: ExTRI2, HTRI, TRRUST, SIGNOR, GEREDB, NTNU Curated, DoRothEA_A (8 up, 0 down); PMID 15044625, 17264800, 17440429, 17965524
- SERPINA6: ExTRI2 (3 up, 0 down); PMID 10468604, 11586788
- HNF4A: ExTRI2, TFactS, NTNU Curated, DoRothEA_A (19 up, 0 down); PMID 11522818, 11717395, 11585914, 18346225, 12235114, 24559927, 35327967, 12083813 and 16 more
- ALDOB: ExTRI2, TFactS, SIGNOR, GEREDB, NTNU Curated (5 up, 0 down); PMID 8383844, 7843280, 12034748, 1956774, 8165139
- TTR: ExTRI2, TFactS, NTNU Curated (5 up, 2 down); PMID 20735474, 8931989, 12488962, 18513302, 9121439
- SLC51B (SLC51 subunit beta): ExTRI2 (2 up, 0 down); PMID 37137894
- CLDN2: ExTRI2, TFactS, NTNU Curated (6 up, 0 down); PMID 11934881, 15389642, 29680209, 15350541
- C8A: ExTRI2 (2 up, 0 down); PMID 11733582
- SOCS3: ExTRI2 (2 up, 0 down); PMID 31223625, 35873023
- PKHD1: ExTRI2, NTNU Curated (3 up, 0 down); PMID 15067314
- ACAT2: ExTRI2, TRRUST, TFactS, NTNU Curated (10 up, 1 down); PMID 16274362, 15961790, 19478207, 27688151, 37803728
- G6PC1: ExTRI2, TFactS, NTNU Curated, DoRothEA_A (8 up, 2 down); PMID 10766845, 11864989, 15933209, 11544200, 12760745, 9689059, 9839806, 16893891 and 3 more
- CACNA1A: ExTRI2; PMID 35918471
- CPB2: ExTRI2, GEREDB, NTNU Curated (3 up, 0 down); PMID 17593031, 27094832
- SI: ExTRI2, TFactS, NTNU Curated (19 up, 2 down); PMID 12060663, 17466947, 8006012, 11408257, 9806892, 17194452, 17272516, 16802690 and 7 more
- ANKS4B: ExTRI2; PMID 32793175
- LCT (lactase): ExTRI2, TRRUST, TFactS, NTNU Curated (26 up, 1 down); PMID 9582375, 10100, 10677375, 10092306, 12011060, 16223943, 17272516, 25744420 and 4 more
- MGAM (maltase-glucoamylase): ExTRI2, NTNU Curated; PMID 20425755, 29762370
- CHGA: ExTRI2; PMID 2166817, 36919573, 2601716
- NNMT: ExTRI2; PMID 15486044, 16676400
- SLC37A4: ExTRI2 (3 up, 0 down); PMID 11121425, 11560776, 27197745
- NAGS: ExTRI2, NTNU Curated; PMID 22383952, 21681857, 34510628
- SLCO1B1 (solute carrier organic anion transporter family member 1B1): ExTRI2, NTNU Curated (13 up, 0 down); PMID 11483603, 17932728, 12601360, 18443034, 15322262, 19181614, 25138679, 27818225
- SRC: ExTRI2, NTNU Curated; PMID 10978326
- MTAP: ExTRI2; PMID 15492751
- BCL6: ExTRI2 (2 up, 0 down); PMID 30575739, 25234312
- UGT2B7: ExTRI2, HTRI, TRRUST, TFactS, NTNU Curated, DoRothEA_A (13 up, 1 down); PMID 10779377, 16788384, 17440429, 12019184, 17663417
- SLC22A9: ExTRI2, HTRI, TRRUST, SIGNOR, NTNU Curated, DoRothEA_A (8 up, 0 down); PMID 20829431
- CYP1A2 (cytochrome P450 family 1 subfamily A member 2): ExTRI2, TRRUST, TFactS (6 up, 0 down); PMID 7723729, 14599559, 16806085, 30555544, 15849719
- SLC22A8: ExTRI2, NTNU Curated (5 up, 0 down); PMID 16793932, 19837111
- PTF1A: ExTRI2; PMID 21948943
- CYP4A11: ExTRI2; PMID 30555544
- REG1A: ExTRI2 (6 up, 3 down); PMID 23803251, 20682686, 22808921
- F8: ExTRI2, GEREDB; PMID 8628260, 12228013, 14717974
- ANGPTL8: ExTRI2 (7 up, 0 down); PMID 8089151, 32561878
- POU5F1 (POU class 5 homeobox 1): ExTRI2; PMID 30074477
- RAD51D: ExTRI2; PMID 36380687
- AFM: ExTRI2, NTNU Curated (4 up, 0 down); PMID 20979532
- GATA3: GEREDB; PMID 19648923
- TACSTD2: ExTRI2; PMID 22562244
- IFNG: GEREDB; PMID 19648923
- GIP: ExTRI2; PMID 25979074
- PCK1: ExTRI2, NTNU Curated (7 up, 0 down); PMID 7935427, 14585510, 10471825, 7819133, 1281456, 9039828
- CUBN: ExTRI2 (2 up, 0 down); PMID 27083284
- PDX1: ExTRI2, HTRI, TFactS, NTNU Curated, DoRothEA_A (5 up, 1 down); PMID 11590182, 11278466, 12189445, 26876668
- UGT1A10: ExTRI2, HTRI, TRRUST, TFactS, SIGNOR, NTNU Curated, DoRothEA_A (8 up, 0 down); PMID 15044625, 24239897, 15364550
- UGT1A8: HTRI, TRRUST, TFactS, SIGNOR, NTNU Curated, DoRothEA_A (4 up, 0 down); PMID 15044625, 15364550
- MCF2L: ExTRI2; PMID 24389307
- UGT1A6: ExTRI2, TFactS, GEREDB, NTNU Curated, DoRothEA_A (5 up, 0 down); PMID 12946651, 16399343, 15933209, 11544200, 17965524, 11437649
- OCLN: ExTRI2; PMID 27044799
- ONECUT1: ExTRI2; PMID 16380477
- RNF186 (ring finger protein 186): ExTRI2; PMID 37137894
- PCBD1: ExTRI2; PMID 9391049, 7763270, 9585615
- PDZK1: ExTRI2 (3 up, 0 down); PMID 28724612
- LRP2: ExTRI2 (3 up, 0 down); PMID 27083284
- AGT: ExTRI2, HTRI, NTNU Curated (3 up, 0 down); PMID 17475670, 1515023, 20978123
- ABCB11: ExTRI2; PMID 27818225, 15860642
- CYP2C18: ExTRI2 (2 up, 0 down); PMID 11562369, 8068205
- ABCC2: ExTRI2, NTNU Curated (7 up, 0 down); PMID 17210751, 16670373, 20576918, 19010343, 12883478, 17724432
- PAX4: ExTRI2, TFactS, GEREDB, NTNU Curated (6 up, 0 down); PMID 12837760, 16546275
- PAH: ExTRI2, TFactS, GEREDB, NTNU Curated (7 up, 2 down); PMID 20943816, 11762195, 12762846, 11340160, 11573942, 9271373, 10440133, 11287626 and 2 more
- NR1H4 (nuclear receptor subfamily 1 group H member 4): ExTRI2, HTRI, NTNU Curated (4 up, 1 down); PMID 17507182, 22290433, 22474109, 24333182, 37028458, 11279518, 27818225, 21492516
- PROC: ExTRI2, TFactS, NTNU Curated, DoRothEA_A (6 up, 3 down); PMID 11140943, 7881411, 9553065, 15933209, 8945631, 10578522, 31053884
- SULT1C2 (sulfotransferase family 1C member 2): ExTRI2; PMID 26427720
- SLC23A2: ExTRI2 (4 up, 0 down); PMID 33672967, 29030247, 27932501, 20471816
- SLC22A6: ExTRI2 (10 up, 0 down); PMID 18029548, 19837111, 25234312, 37885225, 27044799
- PCSK9: ExTRI2, GEREDB, NTNU Curated (42 up, 10 down); PMID 19687008, 32184642, 27633999, 25652089, 32423823, 25540198, 22288532, 35873023 and 32 more
- HNF1A-AS1: ExTRI2 (2 up, 0 down); PMID 29466992
- ADH1A: ExTRI2, TFactS; PMID 1620113
- UGT1A7: ExTRI2, TRRUST, TFactS, NTNU Curated (2 up, 0 down); PMID 20406851, 10908299
- BMP3: ExTRI2 (4 up, 0 down); PMID 21628466
- CRP (C-reactive protein): ExTRI2, HTRI, TRRUST, NTNU Curated, DoRothEA_A (10 up, 2 down); PMID 8703909, 18292576, 19280766, 21176092, 12762846, 2265613, 25411618, 29330688 and 15 more
- AKR1C4: ExTRI2, HTRI, TRRUST, TFactS, SIGNOR, GEREDB, NTNU Curated, DoRothEA_A (6 up, 0 down); PMID 11284743, 12220531, 2044952, 12544512
- CYP7A1: ExTRI2, TFactS, NTNU Curated, DoRothEA_A (4 up, 2 down); PMID 10403849, 15933209, 36836631, 14599559, 16806085, 11279518, 21492516, 8182075
- AQP9 (aquaporin 9): ExTRI2 (2 up, 0 down); PMID 25953102
- NR3C1: ExTRI2; PMID 18583462
- VCAM1: ExTRI2 (2 up, 0 down); PMID 36012158
- SLC2A2: ExTRI2, TFactS, NTNU Curated, DoRothEA_A (27 up, 2 down); PMID 11978637, 12712243, 19336222, 10748140, 24157454, 15933209, 19433262, 34035238 and 12 more
- SLC22A12: ExTRI2, GEREDB, NTNU Curated (7 up, 0 down); PMID 17855651, 27044799
- XBP1: ExTRI2, NTNU Curated (4 up, 0 down); PMID 21784843
- FGB: ExTRI2 (7 up, 0 down); PMID 36982805, 2847919, 21975049, 1707031, 11980910, 9602504, 1970973, 24040285 and 2 more
- GSTA2 (glutathione S-transferase alpha 2): TFactS, NTNU Curated (3 up, 0 down); PMID 15155840, 14561216
- IL17F: CytReg; PMID 21935461
- CASC2: ExTRI2 (2 up, 0 down); PMID 28865121
- CTNNB1: ExTRI2, GEREDB; PMID 19648923, 35571408, 37219942
- SLC6A19: ExTRI2, NTNU Curated (2 up, 0 down); PMID 24121511, 20555317
- GJB1: ExTRI2, TFactS, GEREDB, NTNU Curated (11 up, 1 down); PMID 10760574, 12413486, 12850269, 15350541, 1322820
- GCK: ExTRI2, TFactS, NTNU Curated (2 up, 0 down); PMID 11460882
- FGFR4: ExTRI2, NTNU Curated (3 up, 0 down); PMID 12447688
- YTHDF3: ExTRI2; PMID 36380687
- SLC5A2: ExTRI2, TFactS, NTNU Curated (7 up, 0 down); PMID 11269503, 17962340, 29717156, 29959222, 34866061, 35290476, 25554066
- ANGPTL3: ExTRI2 (2 up, 1 down); PMID 23978712, 37492105, 35427476
- FABP1: ExTRI2, TRRUST, NTNU Curated (15 up, 0 down); PMID 20357450, 14715527, 10852923, 17272516, 12646418, 17663417, 16223942, 34232602
- MTTP: ExTRI2, HTRI, TRRUST, NTNU Curated, DoRothEA_A (6 up, 5 down); PMID 15337761, 22357705, 18697801, 9643353
- CYP27A1: ExTRI2, TFactS, NTNU Curated (4 up, 1 down); PMID 10528998, 11406622, 14599559
- DNAJB12: ExTRI2 (2 up, 0 down); PMID 32801777
- SYT1: ExTRI2; PMID 36012158
- C4BPA: ExTRI2, GEREDB, NTNU Curated (4 up, 0 down); PMID 7772049, 1400358
- ABCC4: ExTRI2; PMID 27044799
- UGT1A3: ExTRI2, NTNU Curated (2 up, 0 down); PMID 17050649
- F2: ExTRI2 (2 up, 0 down); PMID 12911579, 1463733, 24040285, 9714898
- DPP4: ExTRI2, NTNU Curated (12 up, 1 down); PMID 16781669, 10733933, 9931303, 18671716, 16297991, 26413797
- CDX2: ExTRI2 (2 up, 0 down); PMID 26855178, 19761587, 37219942
- SLC17A3: ExTRI2; PMID 12367519
- TJP2: ExTRI2; PMID 27044799
- PRODH: ExTRI2; PMID 15581617
- MMP7: TFactS; PMID 12851697
- SLC22A10: ExTRI2, HTRI, TRRUST, SIGNOR, DoRothEA_A (7 up, 0 down); PMID 20829431
- MAFA: ExTRI2, NTNU Curated; PMID 21193557
- HCG18 (HLA complex group 18): ExTRI2 (3 up, 0 down); PMID 32801777
- SLC5A1: ExTRI2, NTNU Curated (9 up, 0 down); PMID 18656622, 19722712, 20600102, 10762614, 32711050, 30715251, 18339704, 9545279 and 1 more
- CDKN1A (cyclin dependent kinase inhibitor 1A): ExTRI2; PMID 21898499
- RELA: ExTRI2; PMID 36012158
- SLC34A1: ExTRI2; PMID 27044799
- CDH5: ExTRI2; PMID 31739614
- FABP2: ExTRI2, TFactS, GEREDB, NTNU Curated (4 up, 0 down); PMID 18440731
- SLCO1B3: ExTRI2, TRRUST, SIGNOR, NTNU Curated (4 up, 0 down); PMID 16741617, 11483603
- MUC4: ExTRI2, GEREDB, NTNU Curated; PMID 17037983
- CFTR: ExTRI2, GEREDB, NTNU Curated, Pavlidis2021 (5 up, 0 down); PMID 17848139, 19782160, 14656222, 25631877
- UGT1A1 (UDP glucuronosyltransferase family 1 member A1): ExTRI2, TRRUST, SIGNOR, GEREDB, NTNU Curated, DoRothEA_A (23 up, 0 down); PMID 18172616, 20096102, 16399341, 10462540, 19541828, 17440429, 20070244, 34595239 and 11 more
- IAPP: ExTRI2, GEREDB, NTNU Curated (4 up, 6 down); PMID 14521933, 15566941, 14615061
- CNTF: ExTRI2; PMID 16684879
- UGT2B17: ExTRI2, HTRI, TRRUST, GEREDB, NTNU Curated, DoRothEA_A (9 up, 0 down); PMID 11191885, 12065766
- PRL: ExTRI2 (2 up, 0 down); PMID 27818225, 20576918
- ACE2: ExTRI2, NTNU Curated (15 up, 0 down); PMID 24100303, 33244381, 29082356, 36894709, 16297991, 35313658, 35012625
- CYP2E1 (cytochrome P450 family 2 subfamily E member 1): ExTRI2, TFactS, NTNU Curated (24 up, 1 down); PMID 12604681, 18537186, 15488474, 7710685, 27153753, 2264930, 2388615, 26797017 and 15 more
- GGT1: ExTRI2; PMID 24038112, 20031592
- S100G: ExTRI2, GEREDB, NTNU Curated (7 up, 0 down); PMID 18032476, 15217781
- SOX6: ExTRI2; PMID 32952123
- SREBF2: ExTRI2; PMID 32184642
- BCO1 (beta-carotene oxygenase 1): ExTRI2; PMID 25445224
- CYP4F3: ExTRI2; PMID 30602592, 14599559
- POU2F1: NTNU Curated; PMID 23922447
- MIA2: ExTRI2, TFactS, GEREDB, DoRothEA_A (4 up, 0 down); PMID 17881540, 12586826, 25657029
- IL17A: CytReg; PMID 21935461
- SLC10A2: ExTRI2, NTNU Curated (3 up, 0 down); PMID 12055195, 22569176, 24389307, 11279518
- IL6: ExTRI2 (2 up, 0 down); PMID 36012158
- ALB: ExTRI2, HTRI, TRRUST, TFactS, NTNU Curated, DoRothEA_A (67 up, 3 down); PMID 1321810, 8288579, 8102976, 10542313, 14561216, 15598887, 2736625, 8262148 and 37 more
- AFP: ExTRI2, TFactS, SIGNOR, NTNU Curated (30 up, 7 down); PMID 11314020, 9792724, 7549116, 14699509, 18194454, 15716018, 1718972, 7518671 and 16 more
- SLC23A1: ExTRI2, GEREDB, NTNU Curated (10 up, 0 down); PMID 19741195, 20471816, 34403723, 29631379, 25933589, 29030247, 33672967, 27932501
- GPR39: ExTRI2, TRRUST, GEREDB, NTNU Curated; PMID 17488974, 19213833
- DNAJC12: ExTRI2 (2 up, 0 down); PMID 35571408
- NR5A2: ExTRI2, GEREDB; PMID 11595170, 21948943
- SLC47A1: ExTRI2; PMID 27044799
- SLC4A2: ExTRI2, NTNU Curated (2 up, 0 down); PMID 14575719, 18188457
- APOH: ExTRI2, TFactS, GEREDB, NTNU Curated, DoRothEA_A (7 up, 0 down); PMID 14984368, 17854747
- CYP3A4: ExTRI2, HTRI, TFactS, DoRothEA_A (5 up, 0 down); PMID 14742674, 26182937, 24733486, 38176619, 34949673
- HGFAC: ExTRI2, NTNU Curated (2 up, 0 down); PMID 22877752, 24559927
- ATF4: ExTRI2; PMID 35804081
- APAF1: ExTRI2; PMID 25233928
- SLC22A11: ExTRI2; PMID 22160269
- TP53BP1: ExTRI2; PMID 36825600
- SLC10A1: ExTRI2, TFactS, GEREDB, NTNU Curated (10 up, 1 down); PMID 14701722, 20576918, 12547402, 12883478, 11279518, 9593765, 15723437, 27818225 and 4 more
- DBP: ExTRI2, NTNU Curated (2 up, 0 down); PMID 17785430, 9774468
- SLCO1A2: ExTRI2, GEREDB, NTNU Curated (5 up, 2 down); PMID 17724432, 20576918, 12883478, 11279518, 12507762, 27044799
- CAT (catalase): ExTRI2 (4 up, 1 down); PMID 10617683, 10766845, 7533900, 9052741
- CDH17: ExTRI2, TRRUST, SIGNOR, NTNU Curated, DoRothEA_A (5 up, 0 down); PMID 20568120
- UGT2B15: NTNU Curated; PMID 12065766
- IGFBP1: ExTRI2, HTRI, TRRUST, GEREDB, NTNU Curated, DoRothEA_A (24 up, 0 down); PMID 7684229, 7692852, 7683517, 9369450, 7678342, 11134330, 9402139
- FMO1: ExTRI2; PMID 11723251
- ST6GAL1: TFactS; PMID 1737800
- CLCN5 (Cl-/H+ antiporter 5): ExTRI2, NTNU Curated (5 up, 0 down); PMID 20810608
- SLC17A1: ExTRI2, NTNU Curated (3 up, 0 down); PMID 12367519
- SLCO2B1: ExTRI2, NTNU Curated (3 up, 0 down); PMID 16489487
- GLS2: ExTRI2, TFactS; PMID 12444921
- GUCA2A (guanylate cyclase activator 2A): ExTRI2, TFactS, NTNU Curated (6 up, 0 down); PMID 9357824
- PKLR: ExTRI2, NTNU Curated (10 up, 0 down); PMID 16204235, 8314745, 2246264, 32072180, 11287626, 20382893, 2586516, 19336222 and 1 more
- NPC1L1: ExTRI2, NTNU Curated (5 up, 1 down); PMID 20460578, 37307885, 21494140, 37803728
- SYT13: ExTRI2; PMID 35918471
- SCD: TFactS; PMID 7480063, 11414710
- TYR: ExTRI2, NTNU Curated (3 up, 0 down); PMID 12565907, 18177348
- UGT1A4: ExTRI2, NTNU Curated; PMID 17050649
- UCP2: ExTRI2, GEREDB (2 up, 0 down); PMID 10944108
- INS: ExTRI2, TFactS, NTNU Curated, DoRothEA_A (23 up, 10 down); PMID 10491332, 1142872, 11994285, 12712243, 11428722, 1380153, 14521933, 17116178 and 17 more
- CD24: ExTRI2; PMID 37137894
- LIPC: ExTRI2, NTNU Curated; PMID 16603721, 12762846, 9249021
- SERPINA1: ExTRI2, NTNU Curated (25 up, 1 down); PMID 10330009, 2844524, 3262058, 2020548, 3263567, 12023832, 11880302, 2847919 and 14 more
- APOM: ExTRI2, TRRUST, NTNU Curated (21 up, 2 down); PMID 21454713, 14633861, 15461812, 18338076, 21492516, 23500137, 22160096, 34006168 and 2 more
- HSPA5: ExTRI2, NTNU Curated (2 up, 0 down); PMID 21784843
- SOX4: ExTRI2; PMID 33432369
- TF: ExTRI2; PMID 27044799
- APOA2: ExTRI2, NTNU Curated (2 up, 0 down); PMID 8369280, 1904868
- CYP2C9 (cytochrome P450 family 2 subfamily C member 9): NTNU Curated; PMID 8060996
- FOXA3: ExTRI2; PMID 11717395
- ICAM1: ExTRI2; PMID 36012158
- CDK6: ExTRI2; PMID 31243821

Repressed targets (43):
- ABCA1 (ATP binding cassette subfamily A member 1): NTNU Curated (1 up, 1 down); PMID 11839742
- ABCB1 (ATP binding cassette subfamily B member 1): ExTRI2 (1 up, 1 down); PMID 31103629
- AKT1 (AKT serine/threonine kinase 1): ExTRI2 (1 up, 2 down); PMID 25233928, 25793983, 16440211
- APOA1 (apolipoprotein A1): ExTRI2, NTNU Curated (0 up, 2 down); PMID 8290348, 21492516
- APOB (apolipoprotein B): ExTRI2, TFactS, GEREDB, NTNU Curated (4 up, 1 down); PMID 1545795, 27838959
- APOC3 (apolipoprotein C3): ExTRI2, NTNU Curated (0 up, 3 down); PMID 8290348, 16223942
- BMF (Bcl2 modifying factor): ExTRI2; PMID 20841353
- CCND1 (cyclin D1): ExTRI2 (1 up, 1 down); PMID 20133952, 20568120, 25233928, 34234870, 36230970
- CDK2 (cyclin dependent kinase 2): ExTRI2; PMID 25233928
- CDK4 (cyclin dependent kinase 4): ExTRI2; PMID 25233928, 34234870
- CDKN1B (cyclin dependent kinase inhibitor 1B): ExTRI2; PMID 11724785
- CDKN2A (cyclin dependent kinase inhibitor 2A): ExTRI2 (2 up, 1 down); PMID 28346462
- CDKN2B (cyclin dependent kinase inhibitor 2B): ExTRI2; PMID 28346462
- CFD (complement factor D): ExTRI2 (0 up, 3 down); PMID 37841581
- E2F1 (E2F transcription factor 1): ExTRI2; PMID 25233928
- FASN (fatty acid synthase): ExTRI2; PMID 10852923
- FOXA2 (forkhead box A2): ExTRI2; PMID 26855178
- FUT8 (fucosyltransferase 8): ExTRI2 (0 up, 3 down); PMID 31557675
- FXR1 (FMR1 autosomal homolog 1): ExTRI2; PMID 11279518
- GCG (glucagon): ExTRI2 (1 up, 1 down); PMID 32711050, 37943614
- GHRL (ghrelin and obestatin prepropeptide): ExTRI2 (0 up, 2 down); PMID 25979074
- GSTA1 (glutathione S-transferase alpha 1): ExTRI2, TFactS, NTNU Curated (3 up, 8 down); PMID 12386123, 17021248, 31230750, 16608922
- GSTK1 (glutathione S-transferase kappa 1): NTNU Curated; PMID 8118822
- HMGA2 (high mobility group AT-hook 2): ExTRI2; PMID 21384409
- HNF1A (HNF1 homeobox A): TFactS, NTNU Curated (1 up, 1 down); PMID 8367288, 8290348, 7937157
- HNRNPU (heterogeneous nuclear ribonucleoprotein U): ExTRI2 (0 up, 2 down); PMID 36752613
- HPGDS (hematopoietic prostaglandin D synthase): ExTRI2 (2 up, 1 down); PMID 15155840, 15319326
- LDLR (low density lipoprotein receptor): ExTRI2 (3 up, 4 down); PMID 29618348, 32835593, 27663646, 33673187, 32398139, 29548750, 32203084, 25652089
- MTOR (mechanistic target of rapamycin kinase): ExTRI2; PMID 25793983, 18949455
- NKX2-2 (NK2 homeobox 2): ExTRI2; PMID 12189445
- NR0B2 (nuclear receptor subfamily 0 group B member 2): ExTRI2 (1 up, 2 down); PMID 11279518, 11679424, 21492516
- OGDH (oxoglutarate dehydrogenase): GEREDB; PMID 10944108
- OGT (O-linked N-acetylglucosamine (GlcNAc) transferase): ExTRI2; PMID 30953348
- PPARG (peroxisome proliferator activated receptor gamma): ExTRI2 (0 up, 3 down); PMID 28394260, 35873023
- PRKAA2 (protein kinase AMP-activated catalytic subunit alpha 2): ExTRI2 (1 up, 1 down); PMID 20841353, 21874357
- SIRT1 (sirtuin 1): ExTRI2; PMID 29717156
- SKP2 (S-phase kinase associated protein 2): ExTRI2; PMID 25233928
- SNAI1 (snail family transcriptional repressor 1): ExTRI2; PMID 21384409, 33214606
- SNAI2 (snail family transcriptional repressor 2): ExTRI2; PMID 21384409, 33214606
- TGFB1 (transforming growth factor beta 1): ExTRI2; PMID 21975049
- TM4SF1 (transmembrane 4 L six family member 1): TRRUST; PMID 18697801
- TNF (tumor necrosis factor): ExTRI2, GEREDB (0 up, 2 down); PMID 19080501, 27550859
- TPO (thyroid peroxidase): ExTRI2; PMID 17400807

Targets with no sign in the literature, given a positive sign by the database's default rules (65):
- TXNIP (thioredoxin interacting protein): ExTRI2; PMID 36727359
- F13A1 (coagulation factor XIII A chain): ExTRI2; PMID 24040285
- DKK1 (dickkopf Wnt signaling pathway inhibitor 1): ExTRI2; PMID 15942669
- SERPINA7 (serpin family A member 7): GEREDB; PMID 8196173
- PROS1 (protein S): NTNU Curated; PMID 17061980
- PTPN6 (protein tyrosine phosphatase non-receptor type 6): ExTRI2, GEREDB; PMID 11279518, 26169608
- AHR (aryl hydrocarbon receptor): ExTRI2; PMID 30602592
- APCS (amyloid P component, serum): ExTRI2; PMID 2481440
- JAG1 (jagged canonical Notch ligand 1): ExTRI2; PMID 20388655
- SLC22A24 (solute carrier family 22 member 24): NTNU Curated; PMID 20829431
- CSRP1 (cysteine and glycine rich protein 1): TRRUST; PMID 18292576
- DCTN6 (dynactin subunit 6): ExTRI2; PMID 20133952
- CEBPA (CCAAT enhancer binding protein alpha): HTRI; PMID 19074951
- HSD11B1 (hydroxysteroid 11-beta dehydrogenase 1): ExTRI2; PMID 32395877
- NR1D1 (nuclear receptor subfamily 1 group D member 1): ExTRI2; PMID 21948943
- GUCA2B (guanylate cyclase activator 2B): ExTRI2; PMID 9344659
- SLC6A20 (solute carrier family 6 member 20): ExTRI2; PMID 20555317
- SLC7A9 (solute carrier family 7 member 9): ExTRI2; PMID 20555317
- MIR487B (microRNA 487b): ExTRI2; PMID 23426183
- PRODH2 (proline dehydrogenase 2): ExTRI2, NTNU Curated; PMID 15581617, 12762846
- RUNX2 (RUNX family transcription factor 2): ExTRI2, GEREDB; PMID 16043491, 31251564
- SLC7A8 (solute carrier family 7 member 8): ExTRI2; PMID 20555317
- ALDH3A1 (aldehyde dehydrogenase 3 family member A1): GEREDB; PMID 9882450
- SPINK1 (serine peptidase inhibitor Kazal type 1): ExTRI2, NTNU Curated; PMID 21610753, 34828289, 28556356
- NR1I2 (nuclear receptor subfamily 1 group I member 2): ExTRI2, NTNU Curated; PMID 14586772, 30602592
- HJV (hemojuvelin BMP co-receptor): ExTRI2; PMID 21863061
- CXCL8 (C-X-C motif chemokine ligand 8): ExTRI2; PMID 12561382
- SLC16A7 (solute carrier family 16 member 7): ExTRI2; PMID 12762846
- ABCC1 (ATP binding cassette subfamily C member 1 (ABCC1 blood group)): ExTRI2; PMID 31103629
- NCR1 (natural cytotoxicity triggering receptor 1): NTNU Curated; PMID 24038093
- MIR375 (microRNA 375): ExTRI2, GEREDB; PMID 18433021
- MTR (5-methyltetrahydrofolate-homocysteine methyltransferase): HTRI; PMID 18697801
- FOS (Fos proto-oncogene, AP-1 transcription factor subunit): ExTRI2; PMID 36727359
- NOX1 (NADPH oxidase 1): ExTRI2; PMID 18005670
- VEGFA (vascular endothelial growth factor A): TRRUST; PMID 21731766
- SLC26A3 (solute carrier family 26 member 3): ExTRI2, GEREDB; PMID 20388655
- TNFRSF1A (TNF receptor superfamily member 1A): ExTRI2; PMID 25531320
- SLC60A2 (solute carrier family 60 member 2): ExTRI2; PMID 29093331
- DCBLD2 (discoidin, CUB and LCCL domain containing 2): ExTRI2; PMID 36727359
- FAM78B (family with sequence similarity 78 member B): ExTRI2; PMID 22216000
- DUSP1 (dual specificity phosphatase 1): ExTRI2; PMID 24126911
- NR1I3 (nuclear receptor subfamily 1 group I member 3): ExTRI2; PMID 30602592
- GC (GC vitamin D binding protein): TFactS
- DSG2 (desmoglein 2): TFactS
- MIR107 (microRNA 107): ExTRI2, GEREDB; PMID 18433021
- FXYD2 (FXYD domain containing ion transport regulator 2): ExTRI2; PMID 37669939, 19389850
- BCL2 (BCL2 apoptosis regulator): ExTRI2; PMID 33214606
- ST6GAL2 (ST6 beta-galactoside alpha-2,6-sialyltransferase 2): ExTRI2; PMID 36727359
- RHPN2 (rhophilin Rho GTPase binding protein 2): ExTRI2; PMID 33154780
- SHISA7 (shisa family member 7): ExTRI2; PMID 36727359
- GLIS2 (GLIS family zinc finger 2): ExTRI2; PMID 37394585
- HSD17B2 (hydroxysteroid 17-beta dehydrogenase 2): ExTRI2; PMID 12762846
- SLC2A1 (solute carrier family 2 member 1): ExTRI2; PMID 33990627
- WNT2 (Wnt family member 2): ExTRI2; PMID 14533014
- CXCR5 (C-X-C motif chemokine receptor 5): ExTRI2; PMID 27487330
- SERPING1 (serpin family G member 1): ExTRI2, HTRI; PMID 12184632
- N4BP2L1 (NEDD4 binding protein 2 like 1): ExTRI2; PMID 31440585
- CDH16 (cadherin 16): ExTRI2; PMID 12217876
- ATOH1 (atonal bHLH transcription factor 1): ExTRI2; PMID 20388655
- NT5E (5'-nucleotidase ecto): TRRUST; PMID 10428853
- FZD6 (frizzled class receptor 6): ExTRI2; PMID 21887698
- F13B (coagulation factor XIII B chain): ExTRI2; PMID 12762846
- EIF2AK3 (eukaryotic translation initiation factor 2 alpha kinase 3): ExTRI2; PMID 33214606
- HNF4G (hepatocyte nuclear factor 4 gamma): ExTRI2; PMID 11717395
- CST3 (cystatin C): ExTRI2; PMID 22350134
